Neutrophil differentiation enabled by srpra and srp19 Drer
Organism: Danio rerio
Type: Gene Ontology causal activity model
Gene products: srp19, srpra

Activities:
1. activity of srpra [PMID 36223592]
   is causally upstream of or within neutrophil differentiation [PMID 36223592]

2. activity of srp19 [PMID 36223592]
   is causally upstream of or within neutrophil differentiation [PMID 36223592]